Reactions and enzymes of one metabolic pathway
- calcidiol 1-monooxygenase (EC 1.14.15.18) [Homo sapiens CYP27B1; Mus musculus Cyp27b1]: calcidiol + 2 reduced adrenodoxin + 2 H+ + O2 = calcitriol + 2 oxidized adrenodoxin + H2O
   note: natural substrates, generic
   ids: KEGG R03610; MetaCyc CALCIDIOL-1-MONOOXYGENASE-RXN; BRENDA BR40512
- no enzyme assigned: 7-dehydrocholesterol + UV light = pre-vitamin D3
   note: natural substrates
   ids: MetaCyc RXN-9827
- no enzyme assigned: pre-vitamin D3 + heat = vitamin D3
   note: natural substrates
   ids: MetaCyc RXN-9828
- vitamin D 25-hydroxylase (EC 1.14.14.24) [Homo sapiens CYP2R1; Mus musculus Cyp2r1]: vitamin D3 + reduced [NADPH-hemoprotein reductase] + dioxygen = calcidiol + oxidized [NADPH-hemoprotein reductase] + H2O
   note: natural substrates, generic, protein
   ids: MetaCyc RXN-9829
Gene names in square brackets are Swiss-Prot proteins with that EC number.

Pathway: vitamin D3 biosynthesis (MetaCyc pathway; reactions matched in BKMS-react)